MNXR112341: R08848

Reaction: 5-S-cysteinyldopa (MNXM11234) = L-dopaquinone (MNXM729106) + L-cysteine (MNXM738068)
Mass and charge balanced.

The same reaction in each source database:
- KEGG R08848: Dopaquinone + L-Cysteine <=> Cysteinyldopa
- MetaCyc RXN-14185: dopaquinone + L-cysteine => 5-S-cysteinyldopa
- ModelSEED rxn15819 (R08848): L-Cysteine + Dopaquinone = Cysteinyldopa
